# Quinone oxidoreductase (gene CRYZ, UniProt Q08257, HMDBP01041, locus 1p31.1); also called NADPH:quinone reductase, Zeta-crystallin

Organism: Homo sapiens
EC: 1.6.5.5
Location: Cytoplasm
General function: Involved in zinc ion binding
Specific function: Does not have alcohol dehydrogenase activity. Binds NADP and acts through a one-electron transfer process. Orthoquinones, such as 1,2-naphthoquinone or 9,10-phenanthrenequinone, are the best substrates (in vitro). May act in the detoxification of xenobiotics. Interacts with (AU)-rich elements (ARE) in the 3'-UTR of target mRNA species. Enhances the stability of mRNA coding for BCL2. NADPH binding interferes with mRNA binding.
Domains: ADH_zinc_N (PF00107), ADH_N (PF08240)

## Reactions
NADPH+Quinone = NADP+semiquinone (experimental data)

## Associated metabolites
NADP; NADPH; Quinone; Dicumarol (PMID 10561120, 12882764, 16700548, 1722672, 17305492); 1,2-Naphthoquinone; 9,10-Phenanthrenequinone

## Gene Ontology
Biological process: protein homotetramerization; xenobiotic catabolic process; visual perception
Cellular component: cytosol; Golgi apparatus
Function: ion binding; cation binding; metal ion binding; binding; catalytic activity; transition metal ion binding; zinc ion binding; oxidoreductase activity
Molecular function: zinc ion binding; NADPH:quinone reductase activity; mRNA 3'-UTR binding; NADPH binding
Process: metabolic process; oxidation reduction

## References
PMID 15489334, PMID 19608861, PMID 8466529, PMID 8088825, PMID 17497241, PMID 20103721